Type: small molecule
Organism: Homo sapiens

Targets:
- [this small molecule] down-regulates GLI1 by chemical inhibition. PMID 19860666
- [this small molecule] down-regulates GLI2 by chemical inhibition. PMID 19860666

Regulator: 4-(2,4,5-tripyridin-4-yl-3-thiophenyl)pyridine
Identifier: CHEBI:94284